Activation, Pregnane-X receptor, NR1I2 leads to Induction, Upregulation of glucuronyltransferase activity
Key event relationship 2482, AOP-Wiki
Upstream event: Activation, Pregnane-X receptor, NR1I2
Downstream event: Induction, Upregulation of glucuronyltransferase activity

Taxa (evidence): rat

Part of:
- Upregulation of Thyroid Hormone Catabolism via Activation of Hepatic Nuclear Receptors, and Subsequent Adverse Neurodevelopmental Outcomes in Mammals (AOP 8)